Type: small molecule
Organism: Homo sapiens

Curated causal relations that act on it:
1. FASN (Fatty acid synthase) up-regulates the quantity of [this small molecule] by chemical modification.
  Evidence (PMID 12689621; Homo sapiens): An organizational model for animal FAS was proposed in which the two subunits depicted in domains I, II, and III were arranged in an antiparallel fashion, thereby generating two sites for palmitate synthesis. Initiation of the series of condensation reactions leading to the production of palmitic acid requires the translocation of one acetyl and seven malonyl moieties, from CoA thioester to the phosphopantetheine thiol of the ACP domain.
2. acetyl-CoA (small molecule) up-regulates the quantity of [this small molecule] as its precursor.
  Evidence (PMID 15507492; Homo sapiens): Human fatty acid synthase (FAS) is a complex homodimeric (552-kDa) enzyme that regulates the de novo biosynthesis of long-chain fatty acids. This cytosolic enzyme catalyzes the formation of 16 carbon (C16) palmitate, from acetyl-coenzyme A (acetyl-CoA) and malonyl-coenzyme A (malonyl-CoA) in the presence of NADPH.
3. malonyl-CoA (small molecule) up-regulates the quantity of [this small molecule] as its precursor.
  Evidence (PMID 15507492; Homo sapiens): Human fatty acid synthase (FAS) is a complex homodimeric (552-kDa) enzyme that regulates the de novo biosynthesis of long-chain fatty acids. This cytosolic enzyme catalyzes the formation of 16 carbon (C16) palmitate, from acetyl-coenzyme A (acetyl-CoA) and malonyl-coenzyme A (malonyl-CoA) in the presence of NADPH.
4. ACSL1 (Long-chain-fatty-acid--CoA ligase 1) down-regulates the quantity of [this small molecule] by chemical modification.
  Evidence (PMID 21242590; Homo sapiens): Long-chain acyl-CoA synthetases (ACSLs) catalyze the thioesterification of long-chain FAs into their acyl-CoA derivatives. On the other hand, overexpression of ACSL1 resulted in large increases in oleoyl-CoA synthesis and palmitoyl-CoA synthesis in SMC lysates (Fig. 4A).

Regulated entity: hexadecanoic acid
Identifier: CHEBI:15756